Brain glutamine synthesis requires neuronal aspartate: A commentary
Brain glutamine synthesis requires neuronal aspartate: A commentary. Leif Hertz. J Cereb Blood Flow Metab. 2011 Jan;31(1):384-387. PMC3049474, F1

Proposed alternative model for cytosolic-mitochondrial trafficking associated with astrocytic production of glutamine (pathway 1), its transfer to glutamatergic neurons (without indication of any extracellular space, because there is no other function for extracellular glutamine than astrocyte-to-neuron transfer) and extracellular release as the transmitter glutamate (pathway 2), and subsequent reuptake of glutamate and oxidative metabolism in astrocytes (pathway 3), with connections between pathways 1 and 3 shown as pathway 4. Biosynthesis of glutamine is shown in brown and metabolic degradation of glutamate in blue. Redox shuttling and astrocytic release of glutamine and uptake of glutamate are shown in black, and neuronal uptake of glutamine, hydrolysis to glutamate, and its release is shown in red. Reactions involving or resulting from transamination between aspartate and oxaloacetate (OAA) are shown in green. AGC1, aspartate/glutamate exchanger, aralar; α-KG, α-ketoglutarate; Glc, glucose; Pyr, pyruvate; OGC, malate/α-ketoglutarate exchanger. It must be noted that (i) aralar activity is not required until the oxidation of glutamate, probably allowing rapid glutamate synthesis, (ii) all reactions are stoichiometrically accounted for, and (iii) the model is consistent with the 13C labeling data of the study by Pardo et al in aralar−/− animals, because even in the absence of aralar, mitochondrial aspartate can be synthesized, but under these conditions, it is unable to enter across the mitochondria into the cytosol, a prerequisite for its ability to enhance glutamate synthesis. For further details, see text.

Candidate Homo sapiens genes, from OCR of the figure and alias matching: SLC25A11, ACAN
